Equation: dCMP + (6R)-5,10-methylene-5,6,7,8-tetrahydrofolate = 5-methyldeoxycytidine 5'-phosphate + 7,8-dihydrofolate
Left side:
- dCMP [2'-deoxycytosine 5'-monophosphate(2−)]: CHEBI:57566; formula C9H12N3O7P, charge -2; SMILES Nc1ccn([C@H]2C[C@H](O)[C@@H](COP(=O)([O-])[O-])O2)c(=O)n1
- (6R)-5,10-methylene-5,6,7,8-tetrahydrofolate [(6R)-5,10-methylenetetrahydrofolate(2−)]: CHEBI:15636; formula C20H21N7O6, charge -2; SMILES Nc1nc2c(c(=O)[nH]1)N1CN(c3ccc(C(=O)N[C@@H](CCC(=O)[O-])C(=O)[O-])cc3)C[C@H]1CN2
Right side:
- 5-methyldeoxycytidine 5'-phosphate [2'-deoxy-5-methyl-5'-cytidylate(2−)]: CHEBI:57886; formula C10H14N3O7P, charge -2; SMILES Cc1cn([C@H]2C[C@H](O)[C@@H](COP(=O)([O-])[O-])O2)c(=O)nc1N
- 7,8-dihydrofolate [dihydrofolate(2−)]: CHEBI:57451; formula C19H19N7O6, charge -2; SMILES Nc1nc2c(c(=O)[nH]1)N=C(CNc1ccc(C(=O)N[C@@H](CCC(=O)[O-])C(=O)[O-])cc1)CN2
Reaction SMILES (left to right): NC1=NC(=O)N([C@H]2C[C@H](O)[C@@H](COP(=O)([O-])[O-])O2)C=C1.[H][C@]12CNC3=C(C(=O)NC(N)=N3)N1CN(C1=CC=C(C(=O)N[C@@H](CCC(=O)[O-])C(=O)[O-])C=C1)C2>>CC1=CN([C@H]2C[C@H](O)[C@@H](COP(=O)([O-])[O-])O2)C(=O)N=C1N.NC1=NC2=C(N=C(CNC3=CC=C(C(=O)N[C@@H](CCC(=O)[O-])C(=O)[O-])C=C3)CN2)C(=O)N1
Status: approved, chemically balanced.

Literature: PMID:980110

Enzyme classification: EC 2.1.1.54, deoxycytidylate C-methyltransferase
Gene Ontology function: GO:0050003 deoxycytidylate C-methyltransferase activity
Cross-references: MetaCyc DEOXYCYTIDYLATE-C-METHYLTRANSFERASE-RXN; KEGG R01670
Rhea entry RHEA:11568.
